Diagram of biosynthetic pathway in cereals of N uptake and utilization to generate glutamine, glutamate, aspartate, and asparagine shown with a table displaying relative number of genes for each identified transporter or enzyme
Whole Genome Sequencing Reveals Potential New Targets for Improving Nitrogen Uptake and Utilization in Sorghum bicolor. Karen Massel, et al. Front Plant Sci. 2016;7:1544. PMC5078838, F1
